# Cell division protein kinase 1 (gene CDK1, UniProt P06493, HMDBP01364, locus 10q21.1); also called CDK1, Cell division control protein 2 homolog, Cyclin-dependent kinase 1, p34 protein kinase

Organism: Homo sapiens
Type: enzyme
EC: 2.7.11.22, 2.7.11.23
Location: Nucleus
General function: Involved in protein kinase activity
Specific function: Plays a key role in the control of the eukaryotic cell cycle. It is required in higher cells for entry into S-phase and mitosis. p34 is a component of the kinase complex that phosphorylates the repetitive C-terminus of RNA polymerase II
Domains: Pkinase (PF00069)

## Associated metabolites
Olomoucine (PMID 11752352)

## Gene Ontology
Function: catalytic activity; protein serine/threonine kinase activity; protein kinase activity; adenyl ribonucleotide binding; nucleoside binding; kinase activity; purine nucleoside binding; transferase activity, transferring phosphorus-containing groups; transferase activity; adenyl nucleotide binding; atp binding; binding
Process: phosphorylation; metabolic process; protein amino acid phosphorylation; phosphate metabolic process; phosphorus metabolic process; cellular metabolic process

## References
PMID 14702039, PMID 15489334, PMID 15592455, PMID 19608861, PMID 18669648, PMID 19690332, PMID 18691976, PMID 19369195, PMID 17924679, PMID 19413330, PMID 15164054, PMID 18083107, PMID 17487921, PMID 18220336, PMID 15951569, PMID 19534553, PMID 16083285, PMID 18655026, PMID 17192257, PMID 16565220, PMID 3553962, PMID 9515786, PMID 3289755, PMID 12775724, PMID 15145941